# 2-Naphthalenesulfonic acid
KEGG compound C16202
Also called: Naphthalene-2-sulfonate

Properties:
* Formula: C10H8O3S
* Exact mass: 208.0194
* Mol weight: 208.2337

Reactions:
* 2-Naphthalenesulfonic acid + Oxygen <=> Naphthalene-1,2-diol + Sulfite (R07699, EC 1.14.99.-)

Pathways:
* Naphthalene degradation (map00626)

Cross-references:
* CAS: 120-18-3
* PubChem: 47205510
* ChEBI: 44229
* PDB-CCD: NAS[PDBj]
* NIKKAJI: J5.321J
